BIN1: innate immunity interactions
Curated in InnateDB. Organism: Homo sapiens.

APP interacts with BIN1 (physical association). protein array, PMID 21832049
BIN1 physically interacts with RAP1A (physical interaction). antibody array, umbilical vein endothelial cell line, PMID 15207703
FHL2 interacts with BIN1 (physical association). two hybrid, PMID 10906324